ALG12 deficiency
KEGG variant 79087v1, Homo sapiens
Type: Loss of function
Gene: ALG12  dol-P-Man:Man(7)GlcNAc(2)-PP-Dol alpha-1,6-mannosyltransferase

Variations
  mutations; OmimVar: 607144

Networks
  N-Glycan biosynthesis (nt06015)

Diseases
  Congenital disorders of glycosylation type I (H00118)

References
  Chantret I et al. Congenital disorders of glycosylation type Ig is defined by a deficiency in dolichyl-P-mannose:Man7GlcNAc2-PP-dolichyl mannosyltransferase. J Biol Chem 277:25815-22 (2002) doi:10.1074/jbc.M203285200
